GADD45B: innate immunity interactions
Curated in InnateDB. Organism: Homo sapiens.

- E2F1 interacts with GADD45B (physical association; GADD45B dna). unspecified method, PMID 17591973; chromatin immunoprecipitation assay, epithelial cell, cervical cancer cell line, PMID 24912499
- GADD45B interacts with EGR1 (physical association; GADD45B dna). chromatin immunoprecipitation array, monocyte, peripheral blood, PMID 19374776
- GADD45B interacts with ELAVL1 (physical association; GADD45B rna). coimmunoprecipitation, fibroblast, lung cell line, PMID 19289500
- GADD45B interacts with MAP3K4 (physical association). anti tag coimmunoprecipitation, fibroblast, kidney, PMID 9827804; affinity chromatography technology, PMID 16256071; affinity chromatography technology, PMID 9827804; anti bait coimmunoprecipitation, PMID 16256071